microRNA: hsa-miR-6790-3p
Species: Homo sapiens
Database: miRTarBase
Content: experimentally tested microRNA to target interactions; genes are those of the organism named

Weak evidence from HITS-CLIP, PMID 19536157 (10):
DCP2 GPR132 IGF2 OSBPL10 PHF12 QRFPR SEC24B UEVLD ZNF333 ZNF598

Weak evidence from HITS-CLIP, PMID 22927820 (8):
ENTPD4, F2R, HAS2, LIAS, MTMR9, STAC2, TMEM186, ZSCAN2

Weak evidence from HITS-CLIP, PMID 23313552 (11):
AFF1, CACUL1, ENAH, HMGB1, IL6R, KBTBD6, KLHL7, MBNL1, NUP155, RBM23, ZBTB25

Weak evidence from HITS-CLIP, PMID 23824327 (221):
TERF2, IL23R, SMURF2, HACD4, ITPRIPL2, NPHS1, ZNF517, ZNF439, MELK, CD96, SHE, TIMM29, PIGP, PAG1, SLC4A1, SRCAP, PRR11, DEGS1, SGTB, ZNF584, HCAR1, RRAD, DCUN1D2, KLHDC8A, HM13,
PDLIM3, FXN, TMEM154, ARPC2, TMOD3, RUNDC1, PIK3C2A, TRIP11, KIF1B, SNX2, SLC15A2, KCNN3, RPL24, BORCS5, TTC4, HES2, ITIH5, ZNF519, GATAD1, MAN2A2, TAOK1, ERVMER34-1, P2RX7, WDR12, HFE,
ISG20L2, KIR3DX1, MOB4, USP1, TSPYL1, ZNF576, HOOK3, MCTS1, TIRAP, MEAF6, XPOT, NCR3LG1, AOPEP, MRPS10, SLC35E3, C15orf40, CMBL, ARIH2OS, ZNF724, EIF4E, DHTKD1, TTPAL, FLVCR1, ZCCHC8, ABHD15,
TIMM8A, FPR2, MTRNR2L5, RPP14, TM4SF5, HRH4, CACNB2, KIF1C, KCNN1, ZNF37A, GAN, ZNF430, CENPBD1P, SLC35F6, DDX19B, AGO3, VMAC, ITGAL, ZNF101, DLEU1, STOML1, BLOC1S6, PIGG, CYTIP, BCLAF3,
GK5, RTL10, SEC24D, ZNF554, KICS2, IFT38, YPEL1, PAOX, FBXL2, IRF1, EIF2A, ENSA, STK25, EIF2B2, PARP2, WNT7B, ZNF34, KCNMB1, ABL2, APOH, ZNF84, NPHP1, ANKRD62, SLC35F5, CACNG8,
RPS6, MYOZ3, TMOD2, ARHGEF39, RNF11, SWSAP1, ALDOA, MFSD11, ADAT1, CCDC30, PAICS, ZNF321P, PLSCR1, EMP2, METTL14, APOBEC3A, ADO, RAD51, IL2RA, SPIRE2, IVD, LRPAP1, PCBD2, ATCAY, CHST6,
PIGO, S1PR3, TLR6, FBLIM1, C20orf144, HIF1AN, LIPG, PDE6A, PPP1R3B, GBP4, NWD1, DBT, HSPE1-MOB4, ZBTB43, CHCHD5, HSPA4L, LRRC27, RPL37, HILPDA, MYADM, NXPE1, AS3MT, ORAI2, POLM, PHLDA3,
XIAP, NDUFV3, SLC28A1, HYCC2, CCR4, CDK4, WDR31, MANEAL, CIB2, NUBPL, RTN2, LRRD1, NOA1, TTC31, GSR, OSTF1, LAIR1, ZNF708, SLC1A5, TRIM72, SH3D19, FFAR4, ZBTB8B, ANKRD36, ZNF699,
C2orf72, CCN6, FAM9B, GTPBP10, VXN, MMAB, TIMM50, WDR5B, ZNF43, ZNF431, GINM1, TASL, YME1L1, HAUS2, CWC25, CYB5D1, CNBP, UBN2, NUP62, LACTB, ZFP14

Weak evidence from HITS-CLIP, PMID 27418678 (3):
- CHRDL1 (chordin like 1)
- HSBP1 (heat shock factor binding protein 1)
- SPTLC2 (serine palmitoyltransferase long chain base subunit 2)

Weak evidence from PAR-CLIP, PMID 20371350 (3):
CRK ID4 SLC7A2

Weak evidence from PAR-CLIP, PMID 22012620 (11):
- C6orf132 (chromosome 6 open reading frame 132)
- CRISPLD2 (cysteine rich secretory protein LCCL domain containing 2)
- NAGK (N-acetylglucosamine kinase)
- PRIM1 (DNA primase subunit 1)
- RDH11 (retinol dehydrogenase 11)
- RELCH (RAB11 binding and LisH domain, coiled-coil and HEAT repeat containing)
- RND2 (Rho family GTPase 2)
- TLK2 (tousled like kinase 2)
- TXNL1 (thioredoxin like 1)
- VN1R1 (vomeronasal 1 receptor 1)
- ZNF704 (zinc finger protein 704)

Weak evidence from PAR-CLIP, PMID 22100165 (3):
RHCG, SP8, DCUN1D5

Weak evidence from PAR-CLIP, PMID 22291592 (4):
- DUSP18 (dual specificity phosphatase 18)
- SYNGR1 (synaptogyrin 1)
- UBA5 (ubiquitin like modifier activating enzyme 5)
- GPR26 (G protein-coupled receptor 26)

Weak evidence from PAR-CLIP, PMID 23446348 (3):
ALDH2, F2RL1, SSTR2

Weak evidence from PAR-CLIP, PMID 23592263 (3):
- CDK6 (cyclin dependent kinase 6)
- HDLBP (high density lipoprotein binding protein)
- TIMCC (TIM double twin CX3C motif chaperone)

Weak evidence from PAR-CLIP, PMID 26701625 (2):
SEC14L4, FOXK1
